TNFAIP6
Organism: Homo sapiens
Protein name: Tumor necrosis factor-inducible gene 6 protein

Receptors in cell-cell communication lists:
LRP1 (Prolow-density lipoprotein receptor-related protein 1): listed by ConnectomeDB2025; PMID 36028175